Peptidoglycan recycling in Idiomarina loihiensis (strain ATCC BAA-735 / DSM 15497 / L2-TR)

Class: Cell wall biogenesis

Member: Anhydro-N-acetylmuramic acid kinase, gene anmK (IL2238), UniProt Q5QVP3, EC 2.7.1.170
  1,6-anhydro-N-acetyl-beta-muramate + ATP + H2O = N-acetyl-D-muramate 6-phosphate + ADP + H(+) [RHEA:24952]
  Evidence for the pathway: by sequence model
Member: Beta-hexosaminidase, gene nagZ (IL0915), UniProt Q5QUZ5, EC 3.2.1.52
  Hydrolysis of terminal non-reducing N-acetyl-D-hexosamine residues in N-acetyl-beta-D-hexosaminides.
  Location: Cytoplasm
  Function: Plays a role in peptidoglycan recycling by cleaving the terminal beta-1,4-linked N-acetylglucosamine (GlcNAc) from peptide-linked peptidoglycan fragments, giving rise to free GlcNAc, anhydro-N-acetylmuramic acid and anhydro-N-acetylmuramic acid-linked peptides.
  Evidence for the pathway: by sequence model
